MNXR122728: RXN-9236.c

Reaction: 3-demethylubiquinol-10 + Acceptor + H2O = a reduced two electron carrier + O2 + 5-methoxy-2-methyl-3-(all-trans-decaprenyl)benzene-1,4-diol
Not balanced or not checked.
Compounds:
- 3-demethylubiquinol-10 (MNXM36398; chebi:64182), C58H90O4, charge 0, SMILES COC1=C(O)C(C/C=C(\C)CC/C=C(\C)CC/C=C(\C)CC/C=C(\C)CC/C=C(\C)CC/C=C(\C)CC/C=C(\C)CC/C=C(\C)CC/C=C(\C)CCC=C(C)C)=C(C)C(O)=C1O
- Acceptor (MNXM8975; keggC:C00028)
- H2O (WATER; mnx:WATER), H2O, charge 0, SMILES [H]O[H]
- a reduced two electron carrier (MNXM36; metacycM:Donor-H2), H4*, charge 0, SMILES [H][*]([H])([H])[H]
- O2 (MNXM735438; chebi:15379), O2, charge 0, SMILES O=O
- 5-methoxy-2-methyl-3-(all-trans-decaprenyl)benzene-1,4-diol (MNXM9808; chebi:64181), C58H90O3, charge 0, SMILES COC1=C(O)C(C/C=C(\C)CC/C=C(\C)CC/C=C(\C)CC/C=C(\C)CC/C=C(\C)CC/C=C(\C)CC/C=C(\C)CC/C=C(\C)CC/C=C(\C)CCC=C(C)C)=C(C)C(O)=C1
EC numbers: 1.14.-.-; 1.14.99.60 (3-demethoxyubiquinol 3-hydroxylase)

The same reaction in each source database:
- MetaCyc RXN-9236: 6-methoxy-3-methyl-2-all-trans-decaprenyl-1,4-benzoquinol + dioxygen + a reduced two electron carrier => 3-demethylubiquinol-10 + H2O + an oxidized electron carrier
- ModelSEED rxn25464 (RXN-9236.c): O2 + 6-methoxy-3-methyl-2-all-trans-decaprenyl-1,4-benzoquinol + Donor-H2 = H2O + Acceptor + 3-demethylubiquinol-10
